Relations of Homo sapiens VAMP7 in PhosphoSitePlus, through Pathway Commons

VAMP7 has its phosphorylation controlled by SRC [PMID 23471971, 30404838].